Glycolysis in Chlorobium phaeobacteroides (strain BS1)

Class: Carbohydrate degradation

Sub-pathway: D-glyceraldehyde 3-phosphate from glycerone phosphate
Step 1 of 1: Triosephosphate isomerase, gene tpiA (Cphamn1_0908), UniProt B3EPH5, EC 5.3.1.1
  D-glyceraldehyde 3-phosphate = dihydroxyacetone phosphate [RHEA:18585]
  Location: Cytoplasm
  Evidence for the pathway: by sequence model

Sub-pathway: pyruvate from D-glyceraldehyde 3-phosphate
Step 2 of 5: Phosphoglycerate kinase, gene pgk (Cphamn1_2535), UniProt B3EQD1, EC 2.7.2.3
  (2R)-3-phosphoglycerate + ATP = (2R)-3-phospho-glyceroyl phosphate + ADP [RHEA:14801]
  Location: Cytoplasm
  Evidence for the pathway: by sequence model
Step 3 of 5: 2,3-bisphosphoglycerate-dependent phosphoglycerate mutase, gene gpmA (Cphamn1_0671), UniProt B3EN99, EC 5.4.2.11
  (2R)-2-phosphoglycerate = (2R)-3-phosphoglycerate [RHEA:15901]
  Function: Catalyzes the interconversion of 2-phosphoglycerate and 3-phosphoglycerate.
  Evidence for the pathway: by sequence model
Step 4 of 5: Enolase, gene eno (Cphamn1_0309), UniProt B3EL51, EC 4.2.1.11
  (2R)-2-phosphoglycerate = phosphoenolpyruvate + H2O [RHEA:10164]
  Cofactors: Mg(2+)
  Location: Cytoplasm. Secreted. Cell surface
  Evidence for the pathway: by sequence model
